Curated chemical-gene interactions, Comparative Toxicogenomics Database
Organism: Homo sapiens

The compound results in increased methylation of intron:
- AAK1, ABCA2, ABCB10, ABCC3, ABCG1, ABLIM2, ACSF3, ACSL1, ACTL6B, ACTN4, ACTR3-AS1, ACVRL1, ADA2, ADAM22, ADAMTS12, ADAMTS17, ADAMTS8, ADAMTSL2, ADAMTSL3, ADAP1, ADCY1, ADCY5, ADD2, ADGRD1, ADK, ADORA1, ADRA1D, AFAP1L2, AFF3, AGBL4, AKAP14, AKAP6, ALDH8A1, ALKBH3, ALLC, ALOX12, ALOXE3, ALX4, ANAPC1P1, ANK1, ANKHD1, ANKRD11, ANKRD33B, ANKS1B, ANO1, ANO2, ANO3, ANTXRL, ANXA4, AOAH, AP4B1-AS1, APBB1IP, APOBEC3H, AQP1, AR, ARFGAP3, ARHGAP1, ARHGAP26, ARHGAP44, ARHGAP45, ARHGEF10, ARHGEF3, ARHGEF4, ARK2C, ARL5A, ASAP2, ASB13, ASB2, ASB7, ASF1B, ASGR2, ASMER1, ASPG, ASPHD2, ASS1, ASTL, ATG4A, ATOH8, ATP11AUN, ATP2B2, ATP2B3, ATP6V0D2, ATP7A, ATP7B, ATP8A2, ATP9B, ATRX, AVIL, AVL9, AXDND1, B4GALT4-AS1, BABAM2, BCAS3, BCAS4, BCAT1, BCL11A, BCL11B, BCL2L14, BCL7A, BCLAF3, BCOR, BGN, BHLHE40-AS1, BICRA, BLTP3A, BMP6, BPIFB1, BPIFB3, BRD4, BRINP2, BRME1, BTNL9, C10orf90, PRMT2IP, C22orf42, FAM194C, C8orf58, C9, CACNA1C, CACNA1D, CACNA1S, CACNA2D3, CACNA2D4, CACNG6, CADPS, CALR, CAMK1D, CAMK2A, CAMK2D, CAMTA1, CAPN14, CAPZA1, CAPZB, CARD11, CASK, CASZ1, CATSPERB, CBFA2T3, CCAR2, CCDC125, CCDC144A, CCDC149, CCDC17, CCDC197, CCDC30, CCDC33, CCDC47, CCDC57, CCDC74A, CCDC92B (PMID 30157460)
- CCNF, CCR8, CD247, CD300A, CD300C, CD300H, CD6, CD81-AS1, CDC42BPB, CDCA7L, CDH11, CDH13, CDH4, CDK9, CDKAL1, CDON, CDX1, CDYL2, CECR2, CECR3, CELF2, CELF5, CELSR1, CELSR2, CELSR3, CENPP, CEP104, CEP112, CEP76, CEP85L, CFAP20DC, CFAP299, CFAP52, CFAP57, CFAP61, CFAP74, CFAP77, CFAP92, CHCHD6, CHIC1, CHID1, CHLSN, CHST11, CIB4, CIMIP2C, CIMIP7, CLEC16A, CLIC5, CLMN, CLN6, CLRN2, CLU, CMTM8, CNGB1, CNIH3, CNOT4, CNPY1, CNTN1, COG7, COL13A1, COL16A1, COL25A1, COL5A2, COL6A2, COL8A2, CPA1, CPA5, CPAMD8, CPT1A, CPZ, CRABP1, CRACR2A, CRB1, CRB2, CRTAC1, CRTAM, CRYZL2P-SEC16B, CSF1, CSMD2, CTCFL, CTDP1, CTDSPL, CTNND2, CTPS2, CUL2, CYBC1, CYRIA, DACT2, DBNDD2, DCHS2, DCPS, DDX10, DDX41, DECR2, DENND3, DENND6B, DGAT1, DGCR8, DGKG, DGKI, DHRS7B, DHX8, DIP2A, DIPK1C, DIRAS1, DIRC1, DISC1, DIXDC1, DLG2, DLG3, DLG5, DLGAP4, DMXL1, DNAAF6, DNAH1, DNAH6, DNAI1, DNAI2, DNAJB13, DNAJC16, DNAJC5, DNM1L, DNM3, DOCK3, DOCK8, DOK5, DOK6, DPF3, DPP9, DPY30, DPYS, DRC10, DRC3, DRC9, DSCAM, DSCAML1, DTX1, DUSP26, DYNC2H1, DYSF, DZANK1, EBF1, EBF3, EDNRA, EEF1A2, EHD3, EHHADH-AS1, EIF4B, EIPR1, ELFN2 (PMID 30157460)
- EMC8, EMID1, ENTPD3, EPAS1, EPB41L1, EPG5, EPHA8, EPN2, EPS8L3, ERC2, ESPNL, ESR1, ESRRA, EZH2, F7, FAM107B, FAM117A, FAM120A, FAM120A2P, FAM120C, FAM161B, FAM163A, FAM169BP, FAM178B, FAM193A, FAM219A, FAM230G, FAM230I, SACK1B, SACK1F, FAR2, FBLN2, FBLN7, FBN2, FBP1, FCGRT, FERMT1, FEZ1, FGF1, FGF12, FGF13, FGF17, FGF18, FGFR3, FGGY, FGR, FHAD1, FHL3, FILIP1L, FLI1, FLT1, FMNL2, FMR1NB, FNDC5, FOXF2, FOXJ2, FOXJ3, FPR3, FRG1-DT, FRMD1, FRMD3, FSTL4, GAB2, GABBR2, GABRA3, GAGE2E, GALNT14, GALNT2, GANAB, GAS7, GATA5, GBGT1, GDF5, GDPD5, GFI1B, GFOD1, GFRA2, GGT2P, GJB1, GLDN, GLIS1, GLYATL1, GMDS, GNAZ, GPC6, GPM6B, GPR137B, GPR149, GPR157, GPR158, GPR176, GPR35, GPSM1, GPT2, GRAMD1B, GRAMD4, GRAP2, GRIK3, GRIN2A, GRM4, GRM5, GSG1L, GSN, GTF2IRD1, HCK, HECW2, HELZ, HHIP, HMCN2, HMX1, HNRNPA2B1, HNRNPF, HOOK2, HPSE2, HR, HSD17B14, HSD3B7, HSPG2, HTR6, HTRA3, HUWE1, IFT122, IFT80, IGDCC3, IGF2-AS, IGF2BP3, IGFBP2, IGLL1, IL21-AS1, IL6R, INPP5D, INSR, IPO5, IQCH-AS1, IQGAP2, ISM2, ITFG1, ITGA2B, ITGA6, ITGA9, ITGAD, ITGBL1, ITIH1, ITPKB, ITPR2, ITPR3, ITSN1, IZUMO2, JAKMIP1, JHY (PMID 30157460)
- JOSD2, KALRN, KAT2B, KAZN, KCNA6, KCNAB1, KCNAB2, KCND3, KCNH2, KCNH6, KCNIP1, KCNIP3, KCNIP4, KCNJ12, KCNMB2, KCNN1, KCNQ2, KCNQ3, KCNQ4, KDM1B, KHDRBS2, KIAA1328, KIAA1549L, KIAA1671, KIF17, KIF19, KIF25, KIF26B, KIF26B-AS1, KIF9, KLF13, KLHL29, KLRD1, KSR2, L1CAM, LAIR2, LAMC3, LARGE1, LARP4B, LASP1, LATS2, LCOR, LDAH, LDB2, LDB3, LGR6, LHX1-DT, LHX6, LIMS2, LINC00189, LINC00210, LINC00229, LINC00423, LINC00469, LINC00470, LINC00540, LINC00592, LINC00661, LINC00824, LINC00840, LINC00856, LINC00865, LINC00870, LINC00955, LINC01018, LINC01104, LINC01119, LINC01121, LINC01141, LINC01162, LINC01182, LINC01187, LINC01234, LINC01237, LINC01238, LINC01239, LINC01266, LINC01280, LINC01285, LINC01317, LINC01322, LINC01340, LINC01443, LINC01494, LINC01503, LINC01511, LINC01558, LINC01592, LINC01599, LINC01606, LINC01622, LINC01639, LINC01716, LINC01798, LINC01807, LINC01841, LINC01880, LINC01992, LINC02026, LINC02147, LINC02171, LINC02177, LINC02351, LINC02365, LINC02525, LINC02558, LINC02611, LINC02652, LINC02664, LINGO1, LMAN2L, LMNB1-DT, LMO1, LNCBRM, LNCOG, LPCAT1, LPIN1, LPIN2, LRCOL1, LRRC42, LRRC45, LRRC4B, LRRC4C, LRRC52-AS1, LRRC7, LRRK2, LRSAM1, LUC7L, LY86-AS1, LYPD2, LYRM4-AS1, MACF1, MAD2L2, MAGED1, MAGI1, MAGI2, MAMLD1, MAP2K3, MAP3K7CL, MAP4K1, MAP4K5, MAP6, MAP7D2, MAPK13, MAPK8IP3, MARVELD2, MB, MBTPS1, MCC, MCF2L (PMID 30157460)
- MDFI, MECP2, MED26, MEG3, MEGF11, MEGF6, MEIOSIN, METTL8, MGAM, MIER2, MINDY4, MIR100HG, MIR3667HG, MIR548H3, MKRN2, MLC1, MME, MMP11, MMP14, MORC3, MOV10L1, MPPED1, MPPED2, MPRIP, MPST, MRAP2, MROH5, MS4A15, MTA1, MTMR7, MTUS2, MUC2, MUC5B, MYH8, MYHAS, MYL5, MYLK3, MYO10, MYO16, MYO18A, MYO19, MYO1C, MYO9B, MYOCD, MYOM2, MYRIP, MYT1, NAALADL1, NAALADL2, NAALADL2-AS2, NALCN, NBPF19, NBPF20, NCALD, NCKAP5, NDE1, NDNF, NDST3, NDUFA5, NDUFV2, NEDD9, NETO1, NEURL1B, NFATC1, NFATC2, NFIA-AS2, NIPSNAP2, NKAIN4, NKD1, NLRC4, NLRP1, NLRP2, NLRP7, NMNAT2, NMNAT3, NOP14, NOS2, NOS3, NPHP4, NPTX1, NR1I2, NR2F2-AS1, NR4A1, NRG1, NRXN3, NTAN1, NTF3, NUCKS1, NUFIP1, NUP210, OBSCN, OC90, ODAD1, OLFM2, OPN4, OSBPL1A, OSGIN1, OTUB2, OTUD7A, OXTR, PADI6, PAFAH1B2, PALB2, PALD1, PARD6G, PARVG, PAWR, PAX6, PAX7, PBX1, PCAT18, PCAT29, PCBP3, PCMT1, PCNX3, PDCD6, PDE11A, PDE3A, PDE4D, PDE6C, PDE7B, PDE9A, PDGFRL, PDILT, PDZRN4, PEAR1, PEBP4, PELI2, PEMT, PEPD, PER2, PFKL, PGAP1, PGAP3, PGCKA1, PGM5, PHACTR1, PHEX, PHF8, PI4K2A, PIK3C2G, PIK3CD, PIK3CD-AS2, PIK3R2, PIK3R5, PITPNM3, PKD1L2, PKIB, PKNOX2, PKP1 (PMID 30157460)
- PLA2G4C, PLAC1, PLB1, PLCB1, PLCB4, PLCG2, PLEKHG1, PLEKHG4B, PLEKHH2, PLIN4, PLPPR2, PLUT, PLXNA1, PLXNA2, PLXND1, PNKP, PNPLA1, POC1A, PODXL, POLE, POLG2, POU6F2, PPARGC1A, PPFIA3, PPP1R9A, PPP1R9B, PPP2R2B, PPP4R1L, PPP5D1P, PRDM15, PRDM16, PRDM6, PREX1, PRKAR1B, PRKCZ, PRKG1, PRMT8, PRODH, PROM1, PROSER2-AS1, PRR25, PRRC2C, PRRX2, PRUNE1, PSCA, PSMA1, PTCHD1-AS, PTGFRN, PTGS1, PTK2B, PTK6, PTPN1, PTPN5, PTPRD, PTPRF, PTPRN2, PTPRS, PTPRU, NECTIN1, PXDC1, R3HCC1L, RAB36, RAB8A, RABGAP1L, RAC1, RADIL, RAMP1, RANBP17, RAP1GAP, RAP2C-AS1, RAPGEF3, RAPGEF5, RARRES1, RASAL1, RASGEF1A, RASGRF2, RBFOX3, RBM10, RBMS2, RBMS3, RCAN2, RCL1, RELT, RFX8, RGS6, RGS7, RGS9, RHOG, RIMS3, RIPOR3, RNF123, RNF144A, RNF17, RNF180, RNF32-DT, RNF6, RNF8, RNFT2, RORA, RORB, RPGRIP1L, RPIA, RPLP0P2, RPS6KA2, RPS6KA3, RTF1, RTN1, RUNX1, RUNX3, RXRA, RYK, RYR2, RYR3, SAMD4A, SAP30BP, SART1, SBNO2, SCHIP1, SCHLAP1, SCUBE1, SDK1, SDK2, SEC24A, SEMA3E, SEMA3F, SEMA5B, SEMA6D, SEPTIN6, SEPTIN8, SFRP1, SFXN3, SH2D4B, SH3RF3, SHANK1, SHANK3, SHISA4, SHISAL2A, SHROOM2, SIAH3, SIGLEC10, SIM2, SIRPA, SKAP2, SLC12A3, SLC14A1, SLC14A2, SLC18A2, SLC1A7, SLC22A8, SLC23A2 (PMID 30157460)
- SLC25A37, SLC25A43, SLC25A48, SLC27A1, SLC29A3, SLC2A9, SLC31A2, SLC35F3, SLC35F4, SLC38A3, SLC43A2, SLC5A4, SLC66A1LP, SLC6A11, SLC6A17, SLC6A9, SLC7A6, SLC9A1, SLC9A4, SLC9B2, SLIT1, SLIT3, SLITRK3, SLX9, SMAD5, SMURF1, SNAP25-AS1, SNAP47, SNCAIP, SNPH, SNRPN, SNX20, SNX31, SNX8, SORCS2, SOX13, SOX5, SPDYA, SPECC1, SPHKAP, SPMIP11, SPOCK1, SRCIN1, SSR4, ST14, ST3GAL4, ST6GALNAC5, ST8SIA1, STAB2, STARD13, STARD8, STK32B, STXBP2, SULF2, SUZ12P1, SYN3, SYNDIG1, SYNE1, SYNE2, SYT6, SYT7, SYTL2, TAFA1, TAFA5, TANC2, TAOK1, TARM1, TBC1D14, TBC1D27P, TBCD, TBL1X, TBX20, TBXAS1, TCERG1L, TCL6, TCOF1, TDRD9, TEAD4, TEKT3, TEKT5, TENM4, TEX2, TGFB3, TGFBR2, THBS2, THBS4, THOC2, THSD7A, TIAM1, TIE1, TLE2, TLX1NB, TM4SF5, TMBIM1, TMC2, TMC5, TMEM117, TMEM164, TMEM238L, TMEM255A, TMEM255B, TMEM267, TMEM35A, TMEM51-AS1, TMEM63C, TMEM91, TMEM94, TNNT2, TNRC6B, TP63, TRABD2B, IFT54, TRAF5, TRANK1, TRAPPC12, TRDN, TRIM62, TRPM1, TRPM4, TRPV3, TSBP1, TSHR, TSNARE1, TSPAN11, TSPAN18, TSPAN7, TSPAN9, TSPEAR, TTC3, TTC39A, TTC7B, TUB-AS1, TULP4, TXNRD2, UBASH3A, UBE2QL1, UBE2V1, UBN1, UCP2, UMODL1, UNC13A, UNC45B, UNC5A, UNC5B, UQCRC2, UROC1, USH1C, USH2A, USP45, VANGL2 (PMID 30157460)
- VAT1L, VGLL4, VIPR1, VIPR2, VIRMA, VPS35L, VSTM4, VTI1A, WARS2, WASF2, WASL, WBP11, WDFY3, WFS1, WIPF1, WNK2, WNK3, WNT7A, WNT7B, WWC3, WWOX, XKR5, XRCC5, ZCCHC24, ZFYVE28, ZMIZ1-AS1, ZNF106, ZNF143, ZNF185, ZNF257, ZNF295-AS1, ZNF341, ZNF365, ZNF407, ZNF423, ZNF433, ZNF529, ZNF578, ZNF616, ZNF626, ZNF678, ZNF680, ZNF700, ZNF879, ZNF883, ZSCAN5A (PMID 30157460)

The compound results in decreased methylation of intron:
- A2ML1, ABAT, ABCB4, ABI3, ABLIM3, ACACA, ACLY, ACSBG2, ACTR3C, ADAM12, ADAMTS14, ADAMTS19, ADCY10, ADCY2, ADCY3, ADCY7, ADGRA2, ADGRE1, ADGRV1, AFAP1, AFF2, AGPAT3, AHI1, AIFM1, AIPL1, AKAP12, AKR1D1, AKT3, ALK, ANKFN1, ANKRD27, ANKS3, ANO8, AOPEP, AP1B1, AP1M1, AP2A1, APCDD1, APOD, ARAF, ARC, ARHGAP39, ARHGAP42, ARHGAP6, ARHGEF18, ARID1B, ARMC3, ARMC6, ARNT, ARRB1, ARRB2, ASAP1, ASB18, ATAD1, ATP2C2, ATP4B, ATP6V1H, B4GALNT3, B4GALT1, B4GALT2, BASP1-AS1, BCAR1, BCAR3, BCL2L12, BCYRN1, BIN3, BIRC6, BLACAT1, BMP7, BOK-AS1, BPI, BTBD18, C10orf90, C16orf96, C2, C3P1, C6orf132, CA5BP1, CABLES1, CABP7, CACNB2, CACNB4, CACNG4, CADM2, CAPG, CAPN3, CARS1, CASP16P, CAVIN1, CBFA2T2, CBX1, CCBE1, CCDC146, CCDC167, CCDC169, CCDC85C, CCDC88A, CCNY, CD82, CDAN1, CDC27, CDH12, CDH5, CDH8, CDK15, CDK17, CDK3, CDKL5, CDSN, CELF6, CERS4, CERS5, CFAP221, CFAP276, CFAP53, CHEK2, CHMP1A, CHRM3, CIITA, CIT, CLCNKB, CLIP1, CLPTM1, CLSTN1, CLUL1, CMBL, CNBD2, CNGA3, CNTN5, COG4, COL17A1, COL18A1, COL20A1, COL4A2, COL4A3, COL4A6, COLQ, CORO2B, CORO7, COTL1, CPA6, CPNE5, CPQ, CRTAP, CRTC3, CRTC3-AS1, CRYL1, CSDE1, CSMD3, CSNK1G2 (PMID 30157460)
- CTBP2, CTDSP2, CTDSPL2, CTIF, CTNNA3, CTNNAL1, CTNS, CTPS1, CTSD, CTU2, CUEDC1, CUX2, CYBRD1, CYFIP2, CYP26C1, CYP4Z2P, D2HGDH, DAAM2, DAPK2, DBH, DCLK1, DDI2, DEGS1, DELEC1, DENND5A, DFFB, DGCR2, DGKB, DHRS7C, DIP2B, DIPK1B, DIS3L2, DISC1FP1, DLEC1, DLGAP1-AS4, DNAH10, DNAH17, DNAH7, DNM2, DNMBP, DOC2A, DOCK11, DPH6, DPP8, DPY19L3, DPYSL4, DRC11, DYNLRB1, EARS2, ECE1, ECT2L, EDEM2, EEFSEC, EFCAB7, EFCAB8, EGOT, EGR1, EIF3H, ELMO1, ENPP2, ENTHD1, EP400P1, EPCAM-DT, EPHA4, EPRS1, EPS15L1, ERC1, ERV3-1-ZNF117, EVC2, EVL, EXD3, EXT2, EYA1, FAAP20, FAM20A, FAM216A, FAM222A-AS1, FAM47E, FAM53A, FAM85B, FANCA, FANCC, FANCD2, FANCI, FANK1, FARS2, FBXL4, FBXL7, FDX2, FER1L4, FGF14, FGFR1, FHIT, FILIP1, FKBP1A, FLCN, FNDC3A, FOLH1B, FOXO6, FRMD4A, FRMD4B, FRMPD4, FTX, FUCA1, GAK, GAL3ST2, GALNT6, GAPVD1, GAREM1, GATA2, GBE1, GCGR, GFRA1, GGNBP2, GGT5, GHRH, GLG1, GLIS2, GMDS-DT, GNA12, GNA13, GNB1L, GNG2, GPATCH8, GPBP1, GPC5, GPR108, GPRC5D-AS1, GRB2, GRIN1, GRK1, GRSF1, GSDMD, GYG2, HCRTR2, HDAC8, HECW1, HERC1, HIP1, HLF, HMOX2, HNRNPL, HOMER2, HPCAL4, HPS1, HRH1, HS6ST3, HSPA12A, IAH1, IDI2 (PMID 30157460)
- IFI30, IGF2R, IGFN1, IGSF9, IL12RB2, IL17B, IL6ST, INAVA, ING5, INPP5A, INPPL1, INTS4P1, IQCE, IQGAP2, ITCH, ITPK1, JADE2, JAKMIP3, JARID2, KCNK4, KCTD3, KDM2B, KDM6A, KIAA0930, KIF6, KIFC3, KIRREL3, KLC1, KPNA5, KRT18P55, L3MBTL1, L3MBTL2, LAMA1, LANCL1-AS1, LARS2, LCN2, LFNG, LHFPL7, LIN28B, LIN9, LINC00237, LINC00299, LINC00454, LINC00471, LINC00536, LINC00624, LINC00673, LINC00681, LINC00693, LINC01036, LINC01331, LINC01361, LINC01470, LINC01476, LINC01563, LINC01725, LINC01762, LINC01821, LINC01876, LINC01933, LINC01968, LINC01975, LINC02022, LINC02259, LINC02337, LINC02387, LINC02388, LINGO2, LMF1, LONP1, LRBA, LRIG2, LRP2, LRP4-AS1, LRP5, LRRCC1, LRRK1, LSM14A, LSMEM1, LSP1, LTBP4, LTC4S, LY96, MACROD2, MAILR, MAP4K3, MAPKAPK5, MAPT, MARCHF1, MCEE, MCF2L2, MCHR2-AS1, MCTP1, MCU, MDGA1, MDN1, MED14, MED9, MEF2C, MEF2C-AS1, MEF2C-AS2, MEGF6, MEIS3, METTL16, MGMT, MICU1, MIPEP, MIR3976HG, MIR99AHG, MLLT1, MLLT3, MMP15, MMS22L, MNAT1, MOB2, MON1A, MRLN, MRM3, MROH1, MROH8, MRPS35, MSI2, MSRA, MT1X, MTF1, MTMR12, MVB12B, MYCN, MYH14, MYH9, MYL2, MYO15B, MYO1E, MYO3A, MYO5B, N4BP2, N4BP2L2, N4BP3, NACC2, NBEA, NCAM1, NCEH1, NCOA6, NCOR2, NDUFA6-DT, NDUFAF2, NDUFC2, NDUFV3, NEDD4L, NELFA (PMID 30157460)
- NENF, NEURL3, NFAM1, NFYA, NHERF1, NHSL2, NID2, NIPA1, NISCH, NKAIN1, NKAIN2, NKAPD1, NKX2-3, NLGN1, NLRC3, NLRP9, NOL10, NOL4L, NOTCH3, NOVA2, NPC1, NPR2, NPSR1-AS1, NR2C1, NR5A2, NSDHL, NSL1, NSUN3, NT5DC3, NTNG2, NUP153, NUP155, NXNL2, OAF, ODAD2, OIP5, OPRM1, OSBPL11, OSBPL9, OSMR-DT, OSTM1, OVCH1-AS1, P2RX1, PACRG, PACS2, PADI1, PADI4, PAFAH1B1, PALM2AKAP2, PANX2, PAPLN, PAPPA, PARD3B, PARN, PARVA, PARVB, PATJ, PAX2, PBX1, PC, PCDH7, PCOLCE2, PDIA6, PDXDC1, PDZD2, PDZD8, PFKFB3, PGLYRP2, PHC1, PHC3, PHF20L1, PJA2, PKD1L1, PLA2G4D, PLAG1, PLCD4, PLD5, PLEKHA5, PLEKHA8P1, PLEKHB2, PLEKHG6, PLPP7, PLXDC1, PLXDC2, PLXNB2, PLXNC1, PNKD, POLD1, POLDIP2, POLQ, POLR2J4, PPFIA4, PPP1R16B, PPP1R37, PPP2R5E, PRICKLE1, PRKCE, PRKCSH, PRKD1, PRKX, PRODH2, PRRC2B, PRSS57, PRTG, PRUNE2, PSD3, PTDSS2, PTGR2, PTK7, PTPRG, PTPRM, PWWP2B, PXDNL, PYGB, QTGAL, RAB4B, RALGAPA1, RALGPS1, RANGAP1, RASA3, RASGEF1C, RBKS, RBL2, RBM15-AS1, RBM19, RBM26, RBM4, RBM6, REPS2, RILPL2, RIMKLB, RIMS4, RIN2, RMDN1, RMDN2, RNF212B, RNF216-IT1, RNGTT, RNU5F-1, ROBO1, ROBO2, ROCK2, RP1L1, RPF1, RPRD2, RPTOR, RTEL1, RTN4R, RUFY1, RYR1 (PMID 30157460)
- SAG, SAMM50, SAP130, SAR1A, SART3, SBF2, SBNO1, SCD5, SCN5A, SCNN1B, SEC14L6, SECTM1, SENP5, SERPINB6, SFMBT1, SFMBT2, SGCZ, SGSM2, SH2B2, SH3BP5L, SH3GL1, SH3KBP1, SH3PXD2B, SHANK2, SHC3, SIL1, SKAP1, SLC19A3, SLC25A20, SLC27A2, SLC2A14, SLC35D2, SLC36A2, SLC38A8, SLC39A11, SLC39A14, SLC6A18, SLC7A5, SLC9A9, SLIT2, SMG6, SMIM31, SMOX, SMPD3, SNRPD3, SNX25, MTCL1, SORL1, SOX9-AS1, SP110, SP6, SPI1, SPIDR, SPIN1, SPINT2, SPMAP2L, SPON1, SPRED3, SPTBN1, SRC, SRGAP3, SRL, SSBP2, STAC, STAM, STAP1, STIM1, STK31, STK32C, STK36, STKLD1, STMN1, STPG2, STXBP1, SUGP1, SUSD1, SYMPK, SYNGR4, SYT1, TAB3, TACC1, TADA1, TAF4, TANC2, TAOK1, TBL1XR1, TBPL1, TBX2-AS1, TCF20, TCF25, TCF7, TCF7L1, TCN2, TECPR1, TENM2, TESC-AS1, TEX11, TEX29, TFDP2, TJP3, TLK2, TLL2, TMC1, TMC7, TMEM105, TMEM132D, TMEM145, TMEM178A, TMEM201, TMEM266, TMEM44, TMTC1, TMTC4, TNFRSF10B, TNK2, TNPO1, TOGARAM2, TOMM20, TOPAZ1, TOX2, TRERF1, TRG-AS1, TRPC4AP, TSPAN14, TTC23, TTC28, TTC7A, TTYH1, TWIST2, UBE2R2, UBR1, UEVLD, UGT2B4, UNC13B, UST, UTP6, UVSSA, VAC14, VDAC1, VIT, VPS37B, VPS53, VPS54, VRK3, VWC2L, VWF, WASHC2EP, WDFY2, WDFY4, WDR25 (PMID 30157460)
- WDR62, WDR70, WNT3, YEATS2, ZBBX, ZBED3-AS1, ZBP1, ZBTB4, ZBTB5, ZBTB7A, ZC2HC1B, ZC3H12D, ZFP41, ZFR2, ZFYVE9, ZMYM4, ZNF234, ZNF236-DT, ZNF337-AS1, ZNF415, ZNF451, ZNF493, ZNF516, ZNF605, ZNF609, ZNF708, ZNF808, ZNF813, ZNF93 (PMID 30157460)

The compound affects the methylation of intron:
- ABR, ACOT11, ADAMTS2, ADAMTS20, ADARB1, ADARB2, AGAP1, ANAPC2, APBA1, ARHGAP19, ARHGAP22, ARID2, ARMC9, ATRNL1, BACE2, BMPR2, BRSK2, CACNG2, CALN1, CAMK2B, CASC15, CDH23, CELF4, CFAP46, CHD5, CHST6, CMIP, CNTNAP2, COL23A1, COL26A1, COL4A5, COL5A1, COMT, CRMP1, CSMD1, CUX1, DAB2IP, DEPDC5, DIAPH2, DIP2C, DIRC3, DLGAP2, DNAH2, DNAH8, DOP1B, DTNA, DTX2, EFCAB6, EFR3B, ENTPD2, EPHB2, ERG, F8, FARP1, FBN3, FHOD3, FLT4, FNDC1, FOXN3, FTO, GALNT9, GLI2, GLT1D1, GNG7, GRID1, GRIK4, GRIN2B, GRK5, HDAC4, HHAT, HIVEP3, HPCAL1, INTS9, IQSEC1, KANK1, KCNMA1, KCNN3, KCNQ1, KCNQ1-AS1, KIAA1217, KIF26A, KNDC1, LDLRAD4, LHPP, LINC01115, LINC01169, LMX1B, LSAMP, MACROD1, MAD1L1, MAPKAP1, MIR1-1HG, MIR1268A, MKLN1, MTA3, MTHFD1L, MYO7A, NEGR1, NPAS1, NTSR1, NWD1, NXN, P3H1, PAK4, PAX5, PCCA, PCDH9, PDE10A, PDE1C, PDE2A, PEX14, PHF21B, PHKA2, PIR, PNPLA7, PPP2R2C, PRKCA, PRKCQ, PRKDC, PRKN, PRR12, PRR5, PTCRA, PTCSC2, RAP1GAP2, RARB, RASEF, RASSF2, RBPMS2, RFX2, RGS17, SARDH, SEL1L2, SEPTIN9, SERINC5, SFSWAP, SH3PXD2A, SHISAL1, SIPA1L3, SLC22A23, SLC60A1, SLC9A2, SMOC2, SMS, SNX29, SORBS1, SPATA13, SPIRE2, STX8, SUGCT (PMID 30157460)
- SUSD6, TBC1D22A, TCF7L2, TDRD10, TERT, TMC3-AS1, TMEM184B, TOX3, TRAPPC9, TRIO, TSHZ2, TTLL6, ULK4, USP2-AS1, VAV2, VWA2, WDR37, ZFP14, ZFP64, ZMIZ1, ZNF664-RFLNA, ZNF695 (PMID 30157460)

The compound results in increased methylation of exon:
- ADAM30, ADGRE2, AFAP1L1, ALDH1A3, ALKBH5, ALPK3, AMER1, AMER3, ANO2, AQP12B, ARAP2, ASB3, ATP1A4, B3GALT5, BMP7, BOC, CACNA1C, CACNA1G, CARD11, CC2D1A, CCDC40, CD22, CDH3, CDH6, CDK11B, CFAP61, CFAP65, COL9A2, COX15, CPNE7, DET1, DOCK6, DRGX, E2F4, EDNRA, EHBP1L1, ELOF1, EPHA1, EPHA8, FBRS, FBXL4, FGD5, FLNA, FLRT2, FMR1NB, FOXI1, FOXO4, FRMPD3, FSTL4, FTCD, GGT2P, GJB4, GP6, GPR179, HERC3, HTR3E, HTT, IMMP2L, ITGAX, JHY, KIAA0319, KIF17, KIF3C, KLHDC7A, KLHL29, LAMB2, MASP1, MDFI, MECOM, METTL21C, MGMT, MUC5B, MXRA5, MYO1G, MYO7B, NALF2, NLRP12, NPAS2, NPHP4, NRAP, OCSTAMP, OLFML2B, OTOF, P2RX3, PADI6, PDZD7, PELI3, PLCG2, PNCK, PRTN3, PTGS1, PTK2B, PTPN21, RAD54L, RELN, RGN, RNF214, SDK2, SDSL, SEPTIN4, SGSM2, SHKBP1, SIGLEC14, SLC38A3, SLC6A11, SMPDL3B, SPATA31A3, TBC1D4, TFAP2C, TMEM181, TMPRSS13, TNN, TNS2, USP36, VWA3A, WASHC5, WDFY1, WDTC1, XDH, ZNF485, ZNF674, ZNF831, ZPLD1, ZSCAN10, ZSCAN32 (PMID 30157460)

The compound results in decreased methylation of exon:
- ACLY, ACSBG1, ADAMTSL4, AIRE, AKNA, ANKRD17, ANKRD65, AP4M1, ARPIN-AP3S2, AXL, BCOR, IL40, CATSPERG, CCDC70, CEBPE, CHRM3, CKAP2, COL8A1, CPA2, CPNE5, CRHBP, DNAH1, DOC2A, DUSP15, EPHB1, EXOC3L2, SACK1F, FAT2, FBXO17, FHIP1A, GFAP, GOLGA6A, GPR55, GRK2, HUWE1, IL20, ITGA2B, ITPA, KANK1, KDM4B, KIRREL3, KSR1, MDN1, MEN1, MPL, MUC19, MYO15A, MYO5B, NCAM1, NMT1, NOS1, NOS2, NXPH3, NYNRIN, ODF2, OTOGL, P2RX1, PATJ, PCSK5, PDZD4, PHC2, PHLDB3, PIEZO2, PKDREJ, PLXNB1, PNKP, PREX1, PRMT8, PRX, RAB20, RANBP3, RBM20, RCCD1, RCSD1, RHO, RNASET2, RNF43, RPAP1, RPN1, SASH1, SCNN1B, SEC16A, SH2D7, SH3D19, SHC1, SLC27A3, SLC6A12, STAB1, TAPBP, TCHH, TEAD4, TGIF2LX, TJAP1, TJP2, TRMT9B, TROAP, TRUB2, TYRO3, VARS1, VPS52, WDR7, WWP2, ZER1, ZFHX4, ZNF133, ZNF75A (PMID 30157460)

The compound results in increased methylation of promoter:
- ABR, AKAP11, ANKRD2, AQP1, ASB2, BMP7-AS1, C19orf84, C5AR1, CACNA1C-IT3, CAMTA1, CCR2, CD48, CD81, COL11A1, CYRIB, CYTOR, DAB2IP, DAG1, DYNLL2, FBLN2, FDX2, FTHL17, GANAB, GLI4, GRHPR, GSTM5, HDAC6, HOXD8, IDI2-AS1, IER3IP1, IPPK, KIRREL2, LDLRAD4-AS1, LINC00304, LINC01683, MARS1, MINDY4B, MIR149, MIR199B, MIR3196, MIR4326, MIR4749, MIR517A, MIR5189, MIR551A, MIR659, NCR1, NKX1-2, OSR1, P2RX1, PAX8-AS1, PIK3CD-AS2, PIK3IP1, PPP1R1B, PRSS12, PTGS1, PWAR4, RINL, RPS6KA6, RUBCNL, SERPINE2, SLC38A7, SLC67A1, SNORD116-22, SOST, SYNPO, TAF9B, TARS2, TBC1D3E, TEX264, TIMM44, TMEM105, USHBP1, VSTM1, ZNF295-AS1 (PMID 30157460)

The compound results in decreased methylation of promoter:
- ANKRD20A19P, APOBEC3D, BSN-DT, C15orf62, C1orf210, C1QTNF4, C6orf47, CARMIL2, CCKBR, CLIC1, CRABP1, CTRB1, DNAJC7, FYB2, GCFC2, GMCL1, HOXC12, IBA57, IFNGR2, IGF2BP1, IL1RN, IPO4, IRGC, LCN8, LIN37, LINC01772, LMO7, MIR3150BHG, MIR3158-1, MIR3202-1, MIR3923, MIR3944, MIR429, MIR4758, MIR6085, MIR8083, MIR99B, MYD88, NEK6, PLSCR3, PRDM11, PRKCH, PRR13, QARS1, REX1BD, RGS19, RHBDD1, RIMKLB, RPL26L1, MNMIP1, SIRPB2, SP6, STEAP3, TAF13, TBC1D3JP, TGIF2, TSPEAR, TXNRD2, UHRF1, WNK3, ZAP70, ZC3H8, ZNF568, ZNF717, ZNF750, ZSCAN1 (PMID 30157460)

The compound results in increased methylation of polyA tail:
- ACADS, ADD1, ARHGEF37, AZU1, B9D1, C16orf86, C1QL2, FAM194C, CAMKK1, CFAP298, CIDEC, CLEC11A, DEFB124, ELFN2, FAM178B, FAM90A2P, FXYD2, GATA2, GLIS2, GNA15, GSC, GTSE1, ITIH5, KCNH2, KCNJ12, KLHL29, KLHL40, KRT71, LDLRAD4-AS1, LILRA5, LINC00111, LINC00648, LZTS3, MIR1227, MIR6127, MKNK1-AS1, MVP, MXRA7, MYBBP1A, NEK5, NPEPL1, PDCD1, PIEZO1, PIK3R6, PLEKHS1, PLXNB3, POMC, RBM38, RECQL5, SLC2A14, SLC32A1, SNORA11, SNORA56, SPMAP1, STK32C, TPSAB1, TRIB1, TTC24, USP36, ZBTB16, ZBTB7C, ZDHHC19, ZNF155, ZNF428 (PMID 30157460)

The compound results in decreased methylation of polyA tail:
- ACOT1, APBB1, BEX3, RHEX, CACNB4, CCNL2, EARS2, EDF1, FIBCD1, FLT4, GABRA1, GALNT12, GON7, HASPIN, HTRA3, ICMT-DT, IFITM5, JAGN1, LBHD2, LINC00173, LINC00322, LINC00523, LINC01609, LINC02443, MAN1B1, MAPK9, MGRN1, MIR3976HG, MMP17, NPPA, ONECUT3, OXLD1, P3H4, PAF1, PGCKA1, PHRF1, PLEC, POC1B-AS1, PRSS3, QTGAL, RGL3, RPP25L, S1PR2, SGF29, SNORA119, SSBP4, STK24-AS1, SYNE1, TDRP, TH, THSD4, TMEM213, TMEM221, TMTC3, TRAF3IP2-AS1, TSPAN14, TUBGCP3, UBA2, ZBP1, ZNF275 (PMID 30157460)

The compound results in increased methylation of 3' UTR:
- ABLIM2, AFAP1, APOL4, BOK, C14orf132, C20orf203, CAT, CD300C, CDH6, DEF8, ENGASE, EPHB2, SACK1A, FNBP1, KBTBD11, KCTD15, LAMC3, LRRC15, MMP2, MPPED1, PGGHG, PLCH2, POLE, PRDM11, PRR29, RGS8, SCRT2, SEMA3G, SESN2, SLIT1, SPDYE4, SPN, SYNE3, UBL4A (PMID 30157460)

The compound results in decreased methylation of 3' UTR:
- ADCY1, AFAP1L1, AKR7A2, ALDH4A1, C1orf21, CRX, DIRAS1, EEIG1, EPB41L4B, GNAO1, GPR37L1, HMGA2-AS1, ISLR2, KLHL26, KLLN, MBD1, NEUROD2, NHERF2, NOX4, PSMD3, RASGRF1, RPL13, S1PR3, SOST, STMN1, SYNGR1, TACO1, TEX22, THBD, TNRC6B, TRIM11, TSPAN4, VWA2, WNT7B (PMID 30157460)

The compound results in increased methylation of 5' UTR:
- BCAT1, MFGE8, SARDH, SLC25A48, USP6 (PMID 30157460)

The compound results in decreased methylation of 5' UTR:
- ATXN1L, BOLA1, CLDN14, PRAME (PMID 30157460)

The compound affects the methylation of exon:
- CFAP74, COL5A3, PCDHGC3 (PMID 30157460)

The compound affects the methylation of 3' UTR:
- SNPH (PMID 30157460)

The compound results in decreased expression of mRNA:
- TF (PMID 30157460)

Interactions in context:
- [Aflatoxin B1 co-treated with the compound co-treated with aflatoxin G1 co-treated with aflatoxin G2] results in decreased expression of ATP8 mRNA (PMID 31904472)
- [Plant Extracts co-treated with Aflatoxin B1 co-treated with the compound co-treated with aflatoxin G1 co-treated with aflatoxin G2] results in increased expression of ATP8 mRNA (PMID 31904472)
- [Aflatoxin B1 co-treated with the compound co-treated with aflatoxin G1 co-treated with aflatoxin G2] results in decreased expression of COX1 mRNA (PMID 31904472)
- [Plant Extracts co-treated with Aflatoxin B1 co-treated with the compound co-treated with aflatoxin G1 co-treated with aflatoxin G2] results in decreased expression of COX1 mRNA (PMID 31904472)
- [Plant Extracts co-treated with Aflatoxin B1 co-treated with the compound co-treated with aflatoxin G1 co-treated with aflatoxin G2] results in increased expression of COX3 mRNA (PMID 31904472)
- [Aflatoxin B1 co-treated with the compound co-treated with aflatoxin G1 co-treated with aflatoxin G2] results in decreased expression of MRPL12 mRNA (PMID 31904472)
- [Plant Extracts co-treated with Aflatoxin B1 co-treated with the compound co-treated with aflatoxin G1 co-treated with aflatoxin G2] results in decreased expression of MRPL12 mRNA (PMID 31904472)
- [Aflatoxin B1 co-treated with the compound co-treated with aflatoxin G1 co-treated with aflatoxin G2] results in increased expression of ND3 mRNA (PMID 31904472)
- [Plant Extracts co-treated with Aflatoxin B1 co-treated with the compound co-treated with aflatoxin G1 co-treated with aflatoxin G2] results in increased expression of ND3 mRNA (PMID 31904472)
- [Aflatoxin B1 co-treated with the compound co-treated with aflatoxin G1 co-treated with aflatoxin G2] results in increased expression of ND4 mRNA (PMID 31904472)
- [Plant Extracts co-treated with Aflatoxin B1 co-treated with the compound co-treated with aflatoxin G1 co-treated with aflatoxin G2] results in increased expression of ND4 mRNA (PMID 31904472)
- [Aflatoxin B1 co-treated with the compound co-treated with aflatoxin G1 co-treated with aflatoxin G2] results in increased expression of ND4L mRNA (PMID 31904472)
- [Plant Extracts co-treated with Aflatoxin B1 co-treated with the compound co-treated with aflatoxin G1 co-treated with aflatoxin G2] results in increased expression of ND4L mRNA (PMID 31904472)
- [Aflatoxin B1 co-treated with the compound co-treated with aflatoxin G1 co-treated with aflatoxin G2] results in decreased expression of ND5 mRNA (PMID 31904472)
- [Plant Extracts co-treated with Aflatoxin B1 co-treated with the compound co-treated with aflatoxin G1 co-treated with aflatoxin G2] results in decreased expression of OSGIN1 mRNA (PMID 31904472)
- [Plant Extracts co-treated with Aflatoxin B1 co-treated with the compound co-treated with aflatoxin G1 co-treated with aflatoxin G2] results in decreased expression of RNR2 mRNA (PMID 31904472)
- [Plant Extracts co-treated with Aflatoxin B1 co-treated with the compound co-treated with aflatoxin G1 co-treated with aflatoxin G2] results in decreased expression of SRXN1 mRNA (PMID 31904472)
- [Aflatoxin B1 co-treated with the compound co-treated with aflatoxin G1 co-treated with aflatoxin G2] results in increased expression of TXNIP mRNA (PMID 31904472)

Compound: aflatoxin B2 (MeSH C029753)
